Reaction: L-djenkolic acid (MNXM11409) [side 1] = L-djenkolic acid (MNXM11409) [side 2]
Mass and charge balanced. Transport between compartments.

The same reaction in each source database:
- BiGG: Djenkolate C7H14N2O4S2 [model boundary] = Djenkolate C7H14N2O4S2 [extracellular]

Names: Djenkolate exchange

Source identifiers: BiGG EX_djenk_e
MetaNetX MNXR142950
